The Uncharacterized Archaeal/Bacterial Protein-9 (UABP1) Family (TC 9.B.259)
============================================================

Transporter Classification Database family. Class 9: Incompletely Characterized Transport Systems; subclass 9.B: Putative transport proteins.

The Uncharacterized Archaeal/Bacterial Protein-1 (UABP1) Family

The UBP9 family consists mostly of proteins of about 200 - 250 aas with 6 TMSs, but several have more than 6 TMSs, and a few have less. They derive from uncultured and cultured bacteria as well as archaea. Those in subfamily 2 may be parts of histidine sensor kinases. In this respect, and with appreciable sequence similarity, they resemble some members of the family with TC# 9.B.238.2. These two families include the sensor domain of sensor kinases at their C-termini, and this domain comprises a superfamily not listed in TCDB because it is not related to transport.